L-serine biosynthesis in Salmonella paratyphi C (strain RKS4594)

Class: Amino-acid biosynthesis

Sub-pathway: L-serine from 3-phospho-D-glycerate
Step 2 of 3: Phosphoserine aminotransferase, gene serC (SPC_0976), UniProt C0PXU3, EC 2.6.1.52
  O-phospho-L-serine + 2-oxoglutarate = 3-phosphooxypyruvate + L-glutamate [RHEA:14329]
  4-(phosphooxy)-L-threonine + 2-oxoglutarate = (R)-3-hydroxy-2-oxo-4-phosphooxybutanoate + L-glutamate [RHEA:16573]
  Cofactors: pyridoxal 5'-phosphate
  Location: Cytoplasm
  Function: Catalyzes the reversible conversion of 3-phosphohydroxypyruvate to phosphoserine and of 3-hydroxy-2-oxo-4-phosphonooxybutanoate to phosphohydroxythreonine.
  Evidence for the pathway: by sequence model
